Reaction: UMP + a 6-(D-glucose-1-phospho)-D-mannosyl-[protein] = UDP-alpha-D-glucose + D-Mannosylglycoprotein
Not balanced or not checked.
Compounds:
- UMP (MNXM1104823; chebi:57865), C9H11N2O9P, charge -2, SMILES O=C1C=CN([C@@H]2O[C@H](COP(=O)([O-])[O-])[C@@H](O)[C@H]2O)C(=O)N1
- a 6-(D-glucose-1-phospho)-D-mannosyl-[protein] (MNXM736163; metacycM:CPD-8559), C15H24NO15P*3, charge -1, SMILES [*]N[C@H](C([*])=O)C([*])O[C@@H]1O[C@H](COP(=O)([O-])O[C@@H]2O[C@H](CO)[C@@H](O)[C@H](O)[C@H]2O)[C@@H](O)[C@H](O)[C@@H]1O
- UDP-alpha-D-glucose (MNXM1364019; chebi:58885), C15H22N2O17P2, charge -2, SMILES O=C1C=CN([C@@H]2O[C@H](COP(=O)([O-])OP(=O)([O-])O[C@H]3O[C@H](CO)[C@@H](O)[C@H](O)[C@H]3O)[C@@H](O)[C@H]2O)C(=O)N1
- D-Mannosylglycoprotein (MNXM92358; keggC:C03268), C6H11O6*, charge 0, SMILES [*]O[C@H]1O[C@H](CO)[C@@H](O)[C@H](O)[C@@H]1O

The same reaction in each source database:
- ModelSEED: UDP-glucose + Glycoprotein D-mannose = H+ + UMP + Glycoprotein 6-(D-glucose-1-phospho)-D-mannose
- ModelSEED: Glycoprotein D-mannose + UDP-GLUCOSE = H+ + UMP + Glycoprotein 6-(D-glucose-1-phospho)-D-mannose

Names: UDPglucose:glycoprotein-D-mannose glucosephosphotransferase; Glc-phosphotransferase; GlcPTase; R04179; UDP-glucose-glycoprotein glucose phosphotransferase; UDP-glucose:glycoprotein glucose-1-phosphotransferase; UDP-glucose:glycoprotein-D-mannose glucosephosphotransferase; uridine diphosphoglucose-glycoprotein glucose-1-phosphotransferase; 2.7.8.19-RXN.c; UDP-glucose--glycoprotein glucose phosphotransferase
EC numbers: 2.7.8.19 (UDP-glucose--glycoprotein glucose phosphotransferase)
Source identifiers: ModelSEED rxn02918, ModelSEED rxn17721
MetaNetX MNXR152382
